# Calcineurin-Calmodulin complex, gamma-R2 variant
Organism: Homo sapiens
Complex Portal accession: CPX-1050
Also called: PP2BC-CANB2-CALM complex; Protein phosphatase 3 complex; Protein phosphatase 2B complex; PP2B complex; CnA-CnB-Calm complex; CALM1:PPP3CC:PPP3R2; CALM2:PPP3CC:PPP3R2; CALM3:PPP3CC:PPP3R2
Assembly: Heterotrimer

A calcium-dependent, calmodulin-stimulated protein phosphatase complex that is activated by elevated cytoplasmic calcium ion concentrations. Important for many cellular activities such as homeostasis, angiogenesis, myogenesis, adipogenesis, osteogenesis, chondrocyte differentiation, cardiovascular system development, pancreatic beta-cell proliferation, hair follicle cell differentiation and remodeling, and activities of cells of the immune. Plays a pivotal role during nervous system development and in various functions of mature central and peripheral nervous system. Regulates the NFAT signaling cascade by binding to and dephosphorylating NFAT leading to nuclear translocation of this larger complex and increasing the DNA-binding affinity of the NFAT family of transcription factors. Calcineurin also promotes nuclear retention of NFAT by masking nuclear export signals (NES) and preventing NES-dependent nuclear export. Altered calcineurin-NFAT activation can mediate both neuroprotective and neurodegenerative signals and is linked to pathological features of neurodegenerative diseases such as amyotrophic lateral sclerosis, Huntingtons, Parkinsons, and Alzheimers diseases. Modulates Ca2+-dependent inactivation (CDI) of voltage-gated L-type Ca2+ channels. CDI is initiated by Ca2+ binding to channel-associated calmodulin and subsequent activation of calcineurin, which is targeted to L channels by the A-kinase-anchoring protein AKAP5 (CPX-674). Channel activity is activated by phosphorylation of AKAP5-bound Protein Kinase A.

Properties: Calcineurin substrates share a recognition sequence of the formula PxIxIT. At low calcium concentrations, the catalytic subunit (CnA) PPP3CA exists in an inactive state, where the autoinhibitory domain (AID) binds to the active-site cleft of the catalytic domain. Upon an increase in calcium concentration the regulatory subunits Calcineurin B (PPP3R1) and Calmodulin each bind four calcium ions causing a conformational change of the regulatory domain of CnA which leads to activation of the phosphatase.

Gene Ontology: calmodulin-dependent protein phosphatase activity (GO:0033192); cytosol (GO:0005829); negative regulation of calcium ion import across plasma membrane (GO:1905949); positive regulation of calcineurin-NFAT signaling cascade (GO:0070886); calcineurin complex (GO:0005955)

Components:
iron(3+) (CHEBI:29034), 1 copy
zinc(2+) (CHEBI:29105), 1 copy
calcium(2+) (CHEBI:29108), 8 copies
PPP3CC (Serine/threonine-protein phosphatase 2B catalytic subunit gamma isoform, UniProt P48454), 1 copy
PPP3R2 (Calcineurin subunit B type 2, UniProt Q96LZ3), 1 copy
one of CALM1 (Calmodulin-1, UniProt P0DP23), CALM2 (Calmodulin-2, UniProt P0DP24), CALM3 (Calmodulin-3, UniProt P0DP25), 1 copy

EC: 3.1.3.16
Rhea reactions: RHEA:47004, RHEA:20629
Evidence: biological system reconstruction evidence based on inference from background scientific knowledge used in manual assertion (ECO:0005547)
References: PMID 11123943, PMID 8631904, PMID 18296442, PMID 15757646, PMID 27597899, PMID 17640527, PMID 9660947, PMID 22688515, PMID 22343722, PMID 11015619